DTTP biosynthesis in Haemophilus influenzae (strain PittEE)

Class: Pyrimidine metabolism

Member: Thymidylate synthase, gene thyA (CGSHiEE_07490), UniProt A5UDH0, EC 2.1.1.45
  dUMP + (6R)-5,10-methylene-5,6,7,8-tetrahydrofolate = 7,8-dihydrofolate + dTMP [RHEA:12104]
  Location: Cytoplasm
  Function: Catalyzes the reductive methylation of 2'-deoxyuridine-5'-monophosphate (dUMP) to 2'-deoxythymidine-5'-monophosphate (dTMP) while utilizing 5,10-methylenetetrahydrofolate (mTHF) as the methyl donor and reductant in the reaction, yielding dihydrofolate (DHF) as a by-product. This enzymatic reaction provides an intracellular de novo source of dTMP, an essential precursor for DNA biosynthesis.
  Evidence for the pathway: by sequence model
